A pathway in Homo sapiens.

Interactions (the order is not curated; it follows the arrows of the diagram):
1. KE667: Binding at picrotoxin site, iGABAR chloride channel is linked to [GABA receptor signaling]
2. KE667: Binding at picrotoxin site, iGABAR chloride channel -> KE64: Reduction, Ionotropic GABA receptor chloride channel conductance
3. KE64: Reduction, Ionotropic GABA receptor chloride channel conductance is linked to [GABA receptor signaling]
4. KE64: Reduction, Ionotropic GABA receptor chloride channel conductance -> KE669: Reduction, Neuronal synaptic inhibition
5. KE669: Reduction, Neuronal synaptic inhibition is linked to [GABA and glutamate signalling in epileptogenesis]
6. KE669: Reduction, Neuronal synaptic inhibition -> KE682: Generation, Amplified excitatory postsynaptic potential (EPSP)
7. KE682: Generation, Amplified excitatory postsynaptic potential (EPSP) is linked to [GABA and glutamate signalling in epileptogenesis]
8. KE682: Generation, Amplified excitatory postsynaptic potential (EPSP) -> KE616: Occurrence, A paroxysmal depolarizing shift
9. KE616: Occurrence, A paroxysmal depolarizing shift is linked to [GABA and glutamate signalling in epileptogenesis]
10. KE616: Occurrence, A paroxysmal depolarizing shift -> KE613: Occurrence, Epileptic seizure
11. KE613: Occurrence, Epileptic seizure is linked to [GABA and glutamate signalling in epileptogenesis]

Pathway name: Picrotoxin-site binding at ionotropic GABA receptors leading to epileptic seizures in adult brain
Homo sapiens pathway, WikiPathways WP5645
Classified as: brain disease pathway; neuron

Molecular Adverse Outcome Pathway for AOP 10, "Binding to the picrotoxin site of ionotropic GABA receptors leading to epileptic seizures in adult brain". Key Event nodes and the relationships between them are from AOP-Wiki RDF 97191db (2026-08-01); the green pathway nodes are the molecular pathways mapped to each Key Event and approved in the molAOP Builder (snapshot 2026-08-13).

Linked pathways: GABA receptor signaling; GABA and glutamate signalling in epileptogenesis
Notes on components:
- [GABA receptor signaling]: molAOP Builder mapping: high confidence, causative connection; assessment relationship=causative, basis=known, specificity=specific, coverage=keysteps; approved 2026-08-11T11:44:05.523675
- [GABA and glutamate signalling in epileptogenesis]: molAOP Builder mapping: high confidence, other connection; assessment relationship=bidirectional, basis=known, specificity=includes, coverage=keysteps; approved 2026-08-13T12:29:23.909048
- [GABA and glutamate signalling in epileptogenesis]: molAOP Builder mapping: medium confidence, other connection; assessment relationship=bidirectional, basis=known, specificity=includes, coverage=keysteps; approved 2026-08-11T11:45:48.772175
- [GABA and glutamate signalling in epileptogenesis]: molAOP Builder mapping: high confidence, causative connection; assessment relationship=causative, basis=known, specificity=includes, coverage=keysteps; approved 2026-08-11T12:37:45.039604
- [GABA receptor signaling]: molAOP Builder mapping: high confidence, causative connection; assessment relationship=causative, basis=known, specificity=includes, coverage=keysteps; approved 2026-08-13T12:28:18.665829
- [GABA and glutamate signalling in epileptogenesis]: molAOP Builder mapping: medium confidence, other connection; assessment relationship=bidirectional, basis=known, specificity=includes, coverage=keysteps; approved 2026-08-13T12:28:01.514598
References:
- Martens M et al. (2022) Providing Adverse Outcome Pathways from the AOP-Wiki in a Semantic Web Format to Increase Usability and Accessibility of the Content Appl In Vitro Toxicol. PMID 35388368
- Martens M et al. (2018) Introducing WikiPathways as a Data-Source to Support Adverse Outcome Pathways for Regulatory Risk Assessment of Chemicals and Nanomaterials Front Genet. PMID 30622555